MNXR150211: R08338

Reaction: 3-Hydroxyvalproic acid (MNXM5527) = 2-n-Propyl-2-pentenoic acid (MNXM6738) + H2O (WATER)
Mass and charge balanced.

The same reaction in each source database:
- ModelSEED rxn11865 (R08338): H2O + 2-Ene-VPA = 3-OH-VPA
